salviol synthase
EC 1.14.14.62
Class: Oxidoreductases > Acting on paired donors, with incorporation or reduction of molecular oxygen > With reduced flavin or flavoprotein as one donor, and incorporation of one atom of oxygen into the other donor
Systematic name: ferruginol,[reduced NADPH---hemoprotein reductase]:oxygen oxidoreductase (salviol-forming)
Also called: CYP71BE52

[Reaction]
  ferruginol + [reduced NADPH---hemoprotein reductase] + O2 = salviol + [oxidized NADPH---hemoprotein reductase] + H2O

[Reactions in KEGG]
  Ferruginol + [Reduced NADPH---hemoprotein reductase] + Oxygen <=> Salviol + [Oxidized NADPH---hemoprotein reductase] + H2O (R11974)

[Substrates]
  ferruginol; [reduced NADPH---hemoprotein reductase]; O2

[Products]
  salviol; [oxidized NADPH---hemoprotein reductase]; H2O

[Pathways]
  Diterpenoid biosynthesis (map00904)
  Biosynthesis of secondary metabolites (map01110)

[Comment]
  A cytochrome P-450 (heme-thiolate) protein isolated from the plant Salvia pomifera (apple sage).

[Orthologs]
  salviol synthase (CYP71BE52, K22634)

[History]
  EC 1.14.14.62 created 2018

[References]
  Ignea C et al. Carnosic acid biosynthesis elucidated by a synthetic biology platform. Proc Natl Acad Sci U S A 113:3681-6 (2016) PMID:26976595
